phosphatidylcholine acyl editing

Organism: Arabidopsis thaliana
Source: AraCyc PMN 17

Reactions in order:
1. a phosphatidylcholine + H2O => a 2-acyl-sn-glycero-3-phosphocholine + a fatty acid + H+ (EC 3.1.1.32; PHOSPHOLIPASE-A1-RXN)
   enzyme: phospholipase A1, encoded by AT5G49950, AT5G42930, AT1G06250, AT4G18550, AT4G13550, AT3G03370, AT1G52700, AT1G27480, AT5G18640, AT3G03310, AT3G50790, AT1G30370, AT2G03140, AT1G10740, AT1G02660, AT2G31100, AT3G61680, AT1G31480, AT1G23330, AT2G42690, AT3G62590, AT5G18630, AT4G19860, AT1G34340, AT3G27325
   enzyme: phospholipase A1, encoded by AT4G16820, AT1G06800, AT2G30550; located in chloroplast; evidence: PMID 19682287. Note: Purified recombinant protein was assayed for acylhydrolase activities. The enzyme hydrolyzed phosphatidylcholine, glycolipids (MGDG and DGDG) as well as triacylglycerol.
   enzyme: phospholipase A1, encoded by AT2G31690; located in chloroplast; evidence: PMID 17259290. Note: The cDNA encoding triacylglycerol lipase has been identified and characterized in Arabidopsis thaliana. The molecular function of hydrolyzing long chain triacylglyceride has been demonstrated by recombinant expression and characterization of the protein in E. coli. The triacylglycerol lipase is localized in plastoglobuli within the chloroplast stroma. It has been shown that transgenic Arabidopsis plants expressing a antisense construct of the gene are stunted and have severely disorganized thylakoids. It has been concluded that At2g31690 encodes for a triacylglycerol lipase that is involved in both leaf senescence and maintaining the structural integrity of the chloroplast [PMID 17259290].
   enzyme: phospholipase A1, encoded by AT1G51440; evidence: PMID 19682287. Note: Purified recombinant protein was assayed for acylhydrolase activities. The enzyme hydrolyzed phosphatidylcholine, glycolipids (MGDG and DGDG) as well as triacylglycerol.
   enzyme: phospholipase A1, encoded by AT1G05800; located in chloroplast; evidence: PMID 18267087. Note: DGL (AT1G05800) is a DAD1 (AT2G44810) homolog. Its phospholipase A1 activity was demonstrated in vitro. In the in vitro assay, DGL was also shown had galactolipase activities towards DGDG and MGDG. The activities with DGDG and MGDG were 3 fold higher and 20% lower, respectively, when compared with the substrate phosphatidylcholine. DGL and DAD1 are the only two phospholipase A1 enzymes involved in jasmonic acid biosynthesis.
   enzyme: phospholipase A1, encoded by AT1G61850; evidence: PMID 17475618. Note: The At1G61850 encoded acyl hydrolase accepts a broad range of substrates. Among all, oxylipin-containing glycolipids MGDG and DGDG are the best substrates, followed by non-oxylipin MGDG and DGDG, and to a less extend PG. Among the phospholipids, PG is by far the best substrate, followed by PI, PC, and PE with a sn-1 hydrolysis preference. Also accepts PA and PS but with a sn-2 hydrolysis preference.
2. a phosphatidylcholine + H2O => a 1-acyl-sn-glycero-3-phosphocholine + a fatty acid + H+ (EC 3.1.1.4; PHOSPHOLIPASE-A2-RXN)
   enzyme: phospholipase A2, encoded by AT5G49950, AT1G10040, AT2G19690, AT1G27480, AT4G25770, AT3G50790, AT2G03140, AT4G29470, AT5G51180, AT1G33270, AT1G29120, AT1G34340
   enzyme: phospholipase A2, encoded by AT2G06925, AT4G29460; evidence: PMID 16140037. Note: Plant PLA2s can be classified into two groups, the secretory and the patatin-like. The secretory group is sn-2-specific, whereas the patatin-like PLA2s can also hydrolyze the sn-1 acyl groups of phospholipids. There are four members of the Arabidopsis secretory PLA2s. PLA2-alpha exhibits an acyl preference for linoleoyl over palmitoyl, whereas PLA2-beta has an opposite preference. Neither PLA2-gamma nor PLA2-delta has any specific acyl preference. PLA2-alpha and beta also displayed slight headgroup preference for phosphatidylethanolamine (PE) over phosphatidylcholine (PC). PLA2-gamma and delta had strong preference for PE over PC.
3. a long-chain fatty acid + coenzyme A + ATP => a long-chain acyl-CoA + pyrophosphate + AMP (EC 6.2.1.3; RXN-7904)
   enzyme: long-chain-fatty-acid-CoA ligase, encoded by AT5G27600, AT4G11030, AT1G77590, AT2G04350, AT4G23850, AT2G47240, AT1G64400
   enzyme: acyl-CoA synthetase, encoded by AT3G05970, AT1G77590
   enzyme: long-chain-fatty-acid--CoA ligase, encoded by AT2G47245, AT1G20560
   enzyme: acyl-CoA synthetase, encoded by AT1G49430; evidence: PMID 0012177484, 14973169. Note: The Arabidopsis genome contains nine functional genes encoding long-chain acyl-CoA synthetase - LACS1, LACS2, LACS3, LACS4, LACS5, LACS6, LACS7, LACS8 and LACS9 [PMID 12177484]. Genetic and biochemical evidence have sorted the physiological roles of some of them. LACS2 is required for cutin biosynthesis. LACS2 was shown to activate the cutin monomer 16-hydroxypalmitate [PMID 14973169]. The resulted 16-hydroxypalmitoyl-CoA is a substrate for the second hydroxylation to yield another cutin monomer, 10,16-dihydroxypalmitate. The LACS2 mutant shows defects in the cutin layer. Mutant plants have reduced leaf size, reduced seed production, and lower rates of seed germination and seedling growth.
   enzyme: long-chain-fatty-acid-CoA ligase, encoded by AT1G49430; evidence: PMID 0012177484, 14973169. Note: The Arabidopsis genome contains nine functional genes encoding long-chain acyl-CoA synthetase - LACS1, LACS2, LACS3, LACS4, LACS5, LACS6, LACS7, LACS8 and LACS9 [PMID 12177484]. Genetic and biochemical evidence have sorted the physiological roles of some of them. LACS2 is required for cutin biosynthesis. LACS2 was shown to activate the cutin monomer 16-hydroxypalmitate [PMID 14973169]. The resulted 16-hydroxypalmitoyl-CoA is a substrate for the second hydroxylation to yield another cutin monomer, 10,16-dihydroxypalmitate. The LACS2 mutant shows defects in the cutin layer. Mutant plants have reduced leaf size, reduced seed production, and lower rates of seed germination and seedling growth.
   enzyme: acyl-CoA synthase, encoded by ACOS5 (AT1G62940); evidence: PMID 19218397. Note: ACOS5 (AT1G62940) is an acyl-CoA synthase and is preferentially expressed in the flowers. It is proposed to be involved in sporopollenin monomer biosynthesis. ACOS5 mutant produced no pollen in mature anthers. Pollen wall formation was severely compromised with an apparently lack of sporopollenin. In vitro enzyme assay of the recombinant protein indicated broad substrate specificity for medium- to long-chain fatty acids, with a preference for substituted fatty acids carrying a hydroxyl group at position C8 to C16 [PMID 19218397].
   follows step 1
4. a phosphatidylcholine + coenzyme A <=> an acyl-CoA + a 1-acyl-sn-glycero-3-phosphocholine (EC 2.3.1.23; 2.3.1.23-RXN)
   enzyme: 1-acylglycerophosphocholine O-acyltransferase, encoded by AT3G05510, AT1G63050, AT1G78690, AT2G45670, AT1G80950, AT1G04010
   enzyme: lysophospholipid acyltransferase 1, encoded by LPLAT1 (AT1G12640); evidence: PMID 18154737, 22233193, 24189065. Note: Acyl-CoA:lysophospholipid acyltransferase (LPLAT) enzymes have central roles in acyl editing of phospholipids. These enzymes catalyze acyl exchange between acyl-CoA and position sn-2 of several phospholipids. The LPLAT1 gene of Arabidopsis thaliana encodes an enzyme that interacts with several phopholipids, including sn-phosphatidylcholin (PC), phosphatidylethanolamine (PE), and phosphatidylserine (PS) [PMID 18154737]. It can also interact with phosphatidylglycerol (PG) in vitro [PMID 22233193]. In the forward reaction the enzyme incorporates acyl-CoAs into lysophospholipids, where they are often subject to further desaturation. In the reverse direction the enzyme releases the polyunsaturated acyl-CoAs, enabling their incorporation into diacylglycerol and triacylglycerol via the Kennedy pathway. The forward reaction involves the breaking of a thioester bond and forming an oxygen ester, and is strongly exothermic. Thus equilibrium of the LPCAT reaction favors the forward direction, and the reverse reaction requires that the pool sizes of acyl-CoAs is very small. The LPLAT1 gene of Arabidopsis thaliana was cloned and expressed in yeast and characterized biochemically in microsomal preparations of the cells [PMID 24189065]. In the forward direction the enzyme showed a preference for C18-unsaturated acyl-CoAs, and was able to acylate both sn positions of PC, with a preference for the sn-2 position. When acting in the reverse direction, the enzyme had similar activity with sn-2-bound oleoyl, linoleoyl, and linolenoyl groups. It catalyzed the removal of a ricinoleoyl group 4–6-fold faster [PMID 24189065].
   follows step 1, 2

Genes (75): AT5G49950, AT5G42930, PLA-I{beta]2, AT1G06250, PLA-I{gamma}1, DSEL, AT4G13550, AT3G03370, AT1G52700, AT1G27480, AT5G18640, LCAT3, AT3G50790, DLAH, AT2G03140, AT1G10740, AT2G31690, AT2G30550, AT1G02660, AT2G31100, AT3G61680, AT1G51440, SGR2, AT1G23330, AT2G42690, DGL, AT3G62590, AT1G61850, AT5G18630, AT4G19860, AT1G34340, AT3G27325, AT1G10040, PLA2-BETA, PLA2-ALPHA, AT4G25770, PLA2-DELTA, PLA2-GAMMA, AT5G51180, AT1G33270, AT1G29120, LACS7, LACS6, AT2G47245, LACS2, ACOS5, AT4G11030, LACS9, AAE1, LACS8, LACS4, LACS1, LACS3, AT3G05510, LPLAT2, At1g78690p, AT2G45670, AT1G80950, PSAT1, LPLAT1, PLP1, AT4G29070, PLA2A, PLP4, PLP5, pPLAIIIbeta, PLP8, PLP9, PLP6, AT5G43590, AAE11, AAE7, AT3G06460, AAE13, DAD1

Identifier: PWY-6803
Pathway class: Fatty Acid and Lipid Biosynthesis
Linked pathways: a long-chain acyl-CoA -> diacylglycerol and triacylglycerol biosynthesis; an acyl-CoA -> diacylglycerol and triacylglycerol biosynthesis
References: PMID 19329563, 6497849

Summary:
Supporting evidence for this pathway in Arabidopsis thaliana col: Enzyme(s) that catalyzes one or more of the key reactions in this pathway were predicted in Arabidopsis thaliana col. Summary from MetaCyc: Triacyglycerols (TAG) from vegetable oils are a major source of essential fatty acids in human diet, namely polyunsaturated fatty acids (PUFA) linoleate (18:2) and linolenate (18:3). In oilseeds, TAG is synthesized via the Kennedy pathway, where the precursor diacylglycerol (DAG) is de novo synthesized from glycerol-3-phosphate. In addition to the Kennedy pathway, there are several other paths supplying DAG for TAG biosynthesis during seed development in plants [PMID 19329563]. They involve a reverse activity of CDP-choline:1,2-diacylglycerol cholinephosphotransferas, and/or a novel enzyme phosphatidylcholine:diacylglycerol cholinephosphotransferase. Since further desaturation of 18:1 to form 18:2 and 18:3 occurs mainly in phosphatidylcholine (PC), these alternative paths can provide PC-derived DAG species which are enriched in PUFA for TAG synthesis. Further more, an acyl editing (acyl exchange) mechanism also exists that can further enrich PUFA in oilseed TAG [PMID 19329563]. Acyl exchange between acyl-CoA and PC has been detected in a number of plant species including microsomal preparations of developing safflower cotyledons [PMID 6497849] and developing soybean embryos [PMID 19329563]. Further experiments are required to reveal whether a reverse activity of acyl-CoA:lysophosphatidylcholine acyltransferase (LPCAT, 2.3.1.23) or a phospholipase A (3.1.1.4, 3.1.1.32), or both are involved in acyl-CoA and lysophosphatidylcholine generation [PMID 19329563]. In either case, PC-derived acyl-CoAs, which are rich in PUFA, can feed into the Kennedy pathway for TAG synthesis. Lysophosphatidylcholines can be converted back to PC to replenish the PC pool by the forward reaction of 2.3.1.23. In addition, in the forward reaction de novo synthesized acyl-CoAs can be incorporated into PC.
